Acetyl-CoA biosynthesis in Rhizobium meliloti (Ensifer meliloti) (Sinorhizobium meliloti)

Class: Metabolic intermediate biosynthesis

Sub-pathway: acetyl-CoA from acetate
Step 1 of 2: Acetate kinase, gene ackA, UniProt Q9X449, EC 2.7.2.1
  acetate + ATP = acetyl phosphate + ADP [RHEA:11352]
  Cofactors: Mg(2+), Mn(2+)
  Location: Cytoplasm
  Function: Catalyzes the formation of acetyl phosphate from acetate and ATP. Can also catalyze the reverse reaction.
  Evidence for the pathway: by sequence model
Step 2 of 2: Phosphate acetyltransferase, gene pta, UniProt Q9X448, EC 2.3.1.8
  acetyl-CoA + phosphate = acetyl phosphate + CoA [RHEA:19521]
  Location: Cytoplasm
